tracazolate
Homo sapiens, Comparative Toxicogenomics Database, MeSH C034317

Interactions in context:
- [tracazolate co-treated with NR1I3 protein alternative form] results in increased expression of CYP2B6 mRNA (PMID 31312845)
- tracazolate inhibits the reaction [ethyl (5-(diethylglycyl)-10,11-dihydro-5H-dibenzo(b,f)azepin-3-yl)carbamate results in decreased activity of NR1I3 protein] (PMID 31312845)
